MNXR153657: Glycolipid 16-alpha-D-mannosyltransferase

Reaction: Acyl phosphatidylinositol mannoside di-mannose (tuberculosis) + (E,E,E,E,E,E,E,Z,Z) decaprenyl mannose phosphate = Acyl phosphatidylinositol mannoside tri-mannose (tuberculosis) + (E,E,E,E,E,E,E,Z,Z) decaprenyl phosphate
Not balanced or not checked.
Compounds:
- Acyl phosphatidylinositol mannoside di-mannose (tuberculosis) (MNXM4431; biggM:Ac1PIM2)
- (E,E,E,E,E,E,E,Z,Z) decaprenyl mannose phosphate (MNXM5384; biggM:decdman1p_tb)
- Acyl phosphatidylinositol mannoside tri-mannose (tuberculosis) (MNXM7025; biggM:Ac1PIM3)
- (E,E,E,E,E,E,E,Z,Z) decaprenyl phosphate (MNXM733080; seedM:cpd15941)

The same reaction in each source database:
- ModelSEED rxn10677 (Glycolipid 16-alpha-D-mannosyltransferase; G16MTM4): acyl phosphatidylinositol mannoside di-mannose (tuberculosis) + (E,E,E,E,E,E,E,Z,Z) decaprenyl mannose phosphate = acyl phosphatidylinositol mannoside tri-mannose (tuberculosis) + (E,E,E,E,E,E,E,Z,Z) decaprenyl phosphate
